EC 1.1.1.393: 3beta-hydroxycholanate 3-dehydrogenase (NADP(+))

Other names: 3beta-hydroxysteroid dehydrogenase
Class: Oxidoreductases (EC 1.-.-.-) > Acting on the CH-OH group of donors (EC 1.1.-.-) > With NAD(+) or NADP(+) as acceptor (EC 1.1.1.-)
Reaction catalysed:
- 3-oxo-5beta-cholan-24-oate + NADPH + H(+) = isolithocholate + NADP(+)
Rhea reactions: 3-oxo-5beta-cholan-24-oate + NADPH + H(+) = isolithocholate + NADP(+) (RHEA:47520)
Comments:
- This bacterial enzyme is involved, along with EC 1.1.1.52 or EC 1.1.1.392, in the modification of secondary bile acids to form 3beta-bile acids (also known as iso-bile acids).
- The enzyme catalyzes the reaction in the reduction direction in vivo.
- Also acts on related 3-oxo bile acids. cf. EC 1.1.1.391.

Swiss-Prot proteins (1 in 1 organisms):
- Mediterraneibacter gnavus (strain ATCC 29149 / DSM 114966 / JCM 6515 / VPI C7-9) (Ruminococcus gnavus): RUMGNA_00694 (A7AZH2)
